MNXR197873: acetylserotonin O-methyltransferase

Reaction: S-adenosyl-L-homocysteine (MNXM1102167) + H(+) (MNXM1) + melatonin (MNXM726720) = (S)-S-adenosyl-L-methionine (MNXM1363766) + N-acetylserotonin (MNXM731095)
Mass and charge balanced.
EC numbers: 2.1.1.4 (acetylserotonin O-methyltransferase)

The same reaction in each source database:
- SABIO-RK 2965: S-Adenosyl-L-methionine + N-Acetylserotonin = S-Adenosyl-L-homocysteine + Melatonin
